Organism: Methylorubrum extorquens (strain PA1) (Methylobacterium extorquens)

Member: 3-deoxy-manno-octulosonate cytidylyltransferase, gene kdsB (Mext_0340), UniProt A9VZK8, EC 2.7.7.38
  3-deoxy-alpha-D-manno-oct-2-ulosonate + CTP = CMP-3-deoxy-beta-D-manno-octulosonate + diphosphate [RHEA:23448]
  Location: Cytoplasm
  Evidence for the pathway: by sequence model

Pathway: lipopolysaccharide biosynthesis (bacterial outer membrane biogenesis) in Methylorubrum extorquens (strain PA1) (Methylobacterium extorquens).
